Left side:
- 1,2-di-(9Z-octadecenoyl)-sn-glycero-3-phosphocholine [1,2-dioleoyl-sn-glycero-3-phosphocholine]: CHEBI:74669; formula C44H84NO8P, charge 0; SMILES CCCCCCCC/C=C\CCCCCCCC(=O)OC[C@H](COP(=O)([O-])OCC[N+](C)(C)C)OC(=O)CCCCCCC/C=C\CCCCCCCC
- H2O [water]: CHEBI:15377; formula H2O, charge 0; SMILES O
Right side:
- 1,2-di-(9Z-octadecenoyl)-sn-glycerol [1,2-dioleoyl-sn-glycerol]: CHEBI:52333; formula C39H72O5, charge 0; SMILES CCCCCCCC/C=C\CCCCCCCC(=O)OC[C@H](CO)OC(=O)CCCCCCC/C=C\CCCCCCCC
- phosphocholine [choline phosphate(1−)]: CHEBI:295975; formula C5H13NO4P, charge -1; SMILES C[N+](C)(C)CCOP(=O)([O-])[O-]
- H(+) [hydron]: CHEBI:15378; formula H, charge 1; SMILES [H+]
Reaction SMILES (left to right): CCCCCCCC/C=C\CCCCCCCC(=O)OC[C@H](COP(=O)([O-])OCC[N+](C)(C)C)OC(=O)CCCCCCC/C=C\CCCCCCCC.[H]O[H]>>CCCCCCCC/C=C\CCCCCCCC(=O)OC[C@H](CO)OC(=O)CCCCCCC/C=C\CCCCCCCC.C[N+](C)(C)CCOP(=O)([O-])[O-].[H+]
Status: approved, chemically balanced.

Enzymes curated in Swiss-Prot (10 proteins, 7 organisms):
- Homo sapiens (Human): SGMS1, Phosphatidylcholine:ceramide cholinephosphotransferase 1 (Q86VZ5; physiological direction left-to-right; experimental; PMID:37715942); SGMS2, Phosphatidylcholine:ceramide cholinephosphotransferase 2 (Q8NHU3; physiological direction left-to-right; experimental; PMID:39510177)
- Listeria monocytogenes serovar 1/2a (strain ATCC BAA-679 / EGD-e): plcB, Phospholipase C (P33378; physiological direction left-to-right; experimental; PMID:8331063)
- Gallus gallus (Chicken): SGMS1, Phosphatidylcholine:ceramide cholinephosphotransferase 1 (Q7T3T4; physiological direction left-to-right; by similarity)
- Macaca fascicularis (Crab-eating macaque) (Cynomolgus monkey): SGMS2, Phosphatidylcholine:ceramide cholinephosphotransferase 2 (Q4R763; physiological direction left-to-right; by similarity)
- Mus musculus (Mouse): Sgms1, Phosphatidylcholine:ceramide cholinephosphotransferase 1 (Q8VCQ6; physiological direction left-to-right; by similarity); Sgms2, Phosphatidylcholine:ceramide cholinephosphotransferase 2 (Q9D4B1; physiological direction left-to-right; by similarity)
- Rattus norvegicus (Rat): Sgms2, Phosphatidylcholine:ceramide cholinephosphotransferase 2 (Q4JM44; physiological direction left-to-right; by similarity); Sgms1, Phosphatidylcholine:ceramide cholinephosphotransferase 1 (Q7TSX5; physiological direction left-to-right; by similarity)
- Sus scrofa (Pig): SGMS1, Phosphatidylcholine:ceramide cholinephosphotransferase 1 (A0AAS4; physiological direction left-to-right; by similarity)

Literature: PMID:8331063

These participants make up RHEA:78947: 1,2-di-(9Z-octadecenoyl)-sn-glycero-3-phosphocholine + H2O = 1,2-di-(9Z-octadecenoyl)-sn-glycerol + phosphocholine + H(+)
Gene Ontology function: GO:0034480 phosphatidylcholine phospholipase C activity
Specific form of: a 1,2-diacyl-sn-glycero-3-phosphocholine + H2O = phosphocholine + a 1,2-diacyl-sn-glycerol + H(+) (RHEA:10604)
